Thoc2: innate immunity interactions
Curated in InnateDB. Organism: Mus musculus.

- Eed physically associates with Thoc2 (physical association). coimmunoprecipitation, stem cell, embryo, PMID 24457600